MNXR187134: reaction in the MetaNetX namespace

Reaction: NADH (MNXM10) + H(+) (MNXM1) + 7(8)-dihydroisojusticidin B (MNXM818893) = 7(8),7'(8')-tetrahydroisojusticidin B (MNXM818892) + NAD(+) (MNXM8)
Mass and charge balanced.
EC numbers: 1.3.1

The same reaction in each source database:
- MetaCyc RXN-19423: 7(8),7'(8')-tetrahydroisojusticidin B + NAD+ => 7(8)-dihydroisojusticidin B + NADH + H+
- ModelSEED rxn46882: NAD + 7(8),7'(8')-tetrahydroisojusticidin B = NADH + H+ + 7(8)-dihydroisojusticidin B
